MNXR142666: UDP-arabinose:O-glycan 1,2-beta-L-arabinosyltransferase (4hproaraaraara)

Reaction: UDP + Hyp(4-b1)Ara(2-b1)Ara(2-b1)Ara = Hyp(4-b1)Ara(2-b1)Ara + UDP-L-arabinose
Not balanced or not checked.
Compounds:
- UDP (MNXM1102128; chebi:58223), C9H11N2O12P2, charge -3, SMILES O=C1C=CN([C@@H]2O[C@H](COP(=O)([O-])OP(=O)([O-])[O-])[C@@H](O)[C@H]2O)C(=O)N1
- Hyp(4-b1)Ara(2-b1)Ara(2-b1)Ara (MNXM147486; biggM:4hproaraaraara)
- Hyp(4-b1)Ara(2-b1)Ara (MNXM147125; biggM:4hproaraara)
- UDP-L-arabinose (MNXM738669; biggM:udparab)

The same reaction in each source database:
- BiGG B2ARAT4 (UDP-arabinose:O-glycan 1,2-beta-L-arabinosyltransferase (4hproaraaraara)): UDP C9H11N2O12P2 + Hyp(4-b1)Ara(2-b1)Ara(2-b1)Ara = Hyp(4-b1)Ara(2-b1)Ara + UDP-L-arabinose
